A drug group

Class:
Metabolizing enzyme inducer

The drug group described above: CYP2C8 inducer
KEGG drug group DG01640

Members:
D00879  Rifapentine (USAN/INN)  <US>
